MNXR187099: reaction in the MetaNetX namespace

Reaction: 6 FERRICYTOCHROME-B5 + 4alpha-carboxy-4beta-methyl-5alpha-cholest-7-ene-3beta-ol + 4 H2O = 6 FERROCYTOCHROME-B5 + 4,4-dimethyl-5alpha-cholest-7-en-3beta-ol + 3 O2
Not balanced or not checked.
Compounds:
- FERRICYTOCHROME-B5 (MNXM726595; seedM:cpd27029), C34H30FeN4O4*, charge -1, SMILES [*][Fe-]123N4C5=CC6=C(C=C)C(C)=C(C=C7C(C)=C(CCC(=O)[O-])C(=[N+]71)[CH+]C1=C(CCC(=O)[O-])C(C)=C(C=C4C(C=C)=C5C)N12)N63
- 4alpha-carboxy-4beta-methyl-5alpha-cholest-7-ene-3beta-ol (MNXM740839; chebi:58387), C29H47O3, charge -1, SMILES CC(C)CCC[C@@H](C)[C@H]1CC[C@H]2C3=CC[C@@H]4[C@](C)(CC[C@H](O)[C@@]4(C)C(=O)[O-])[C@H]3CC[C@]12C
- H2O (WATER; mnx:WATER), H2O, charge 0, SMILES [H]O[H]
- FERROCYTOCHROME-B5 (MNXM726613; seedM:cpd27031), C34H30FeN4O4*, charge -2, SMILES [*][Fe-2]123N4C5=CC6=C(C=C)C(C)=C(C=C7C(C)=C(CCC(=O)[O-])C(=[N+]71)[CH+]C1=C(CCC(=O)[O-])C(C)=C(C=C4C(C=C)=C5C)N12)N63
- 4,4-dimethyl-5alpha-cholest-7-en-3beta-ol (MNXM728180; chebi:16455), C29H50O, charge 0, SMILES CC(C)CCC[C@@H](C)[C@H]1CC[C@H]2C3=CC[C@H]4C(C)(C)[C@@H](O)CC[C@]4(C)[C@H]3CC[C@]12C
- O2 (MNXM735438; chebi:15379), O2, charge 0, SMILES O=O

The same reaction in each source database:
- ModelSEED rxn46833: 3 O2 + 5 H+ + 4,4-Dimethyl-5alpha-cholest-7-en-3beta-ol + 6 FERROCYTOCHROME-B5 = 4 H2O + 3beta-Hydroxy-4beta-methyl-5alpha-cholest-7-ene-4alpha-carboxylate + 6 FERRICYTOCHROME-B5
